Text mining of the figure suggests these Homo sapiens genes: TLR4, NFKBIA, NFKB1, NFKB2, REL, RELA, RELB, TNF

Caption: A proposed mechanism of GRh2 against TE by attenuating microglial activation via TLR4/NF-κB signaling pathway. TE, toxoplasmic encephalitis; IFN-γ, Interferon-γ; iNOS, inducible nitric oxide synthase; TNF-α, tumor necrosis factor α.
Paper: Ginsenoside Rh2 attenuates microglial activation against toxoplasmic encephalitis via TLR4/NF-κB signaling pathway. Xiang Xu, et al. J Ginseng Res. 2020 Sep;44(5):704-716. PMC7471213, F9
Pathway figure: Proposed mechanism of GRh2 against TE by attenuating microglial activation via TLR4/NFKB signaling pathway
